EC 1.8.1.12: trypanothione-disulfide reductase (BRENDA) (part 3 of 8)

Holloway, G.A.; Baell, J.B.; Fairlamb, A.H.; Novello, P.M.; Parisot, J.P.; Richardson, J.; Watson, K.G.; Street, I.P. Discovery of 2-iminobenzimidazoles as a new class of trypanothione reductase inhibitor by high-throughput screening (2006), Bioorg. Med. Chem. Lett., 17, 1422-1427.
Organisms: Trypanosoma brucei, Trypanosoma brucei rhodesiense
IC50: 0.0002 mM for 1-(3,4-dichlorophenyl)-2-[2-imino-3-(2-piperidin-1-ylethyl)-2,3-dihydro-1H-benzimidazol-1-yl]ethanol [Trypanosoma brucei rhodesiense]; 0.0006 mM for 1-(3,4-dichlorophenyl)-2-[3-[2-(dimethylamino)ethyl]-2-imino-2,3-dihydro-1H-benzimidazol-1-yl]ethanol [Trypanosoma brucei rhodesiense]; 0.0013 mM for 1,1'-[ethane-1,2-diylbis(oxyethane-2,1-diyl)]bis(3-benzyl-1,3-dihydro-2H-benzimidazol-2-imine) [Trypanosoma brucei rhodesiense]; 0.004 mM for 1-(3,4-dichlorophenyl)-2-[2-imino-3-(2-piperidin-1-ylethyl)-2,3-dihydro-1H-benzimidazol-1-yl]ethanol (IC50: 0.004 mM) [Trypanosoma brucei]; 0.004 mM for 1-(2-phenoxyethyl)-3-(2-piperidin-1-ylethyl)-1,3-dihydro-2H-benzimidazol-2-imine (IC50: 0.004 mM) [Trypanosoma brucei]; 0.004 mM for 1,1'-[methanediylbis(oxyethane-2,1-diyl)]bis(3-phenyl-1,3-dihydro-2H-benzimidazol-2-imine) (IC50: 0.004 mM) [Trypanosoma brucei]; 0.005 mM for 1-[2-imino-3-(2-piperidin-1-ylethyl)-2,3-dihydro-1H-benzimidazol-1-yl]-3-phenoxypropan-2-ol (IC50: 0.005 mM) [Trypanosoma brucei]; 0.005 mM for 1-(2,4-dichlorophenoxy)-3-[2-imino-3-(2-piperidin-1-ylethyl)-2,3-dihydro-1H-benzimidazol-1-yl]propan-2-ol (IC50: 0.005 mM) [Trypanosoma brucei]; 0.007 mM for 1-(3-phenoxypropyl)-3-(2-piperidin-1-ylethyl)-1,3-dihydro-2H-benzimidazol-2-imine (IC50: 0.007 mM) [Trypanosoma brucei]; 0.007 mM for 2-[3-[2-(diethylamino)ethyl]-2-imino-2,3-dihydro-1H-benzimidazol-1-yl]-1-(4-methoxyphenyl)ethanone (IC50: 0.007 mM, 91% inhibition at 0.025 mM) [Trypanosoma brucei]; 0.008 mM for N,N-diethyl-2-[2-imino-3-(2-phenoxyethyl)-2,3-dihydro-1H-benzimidazol-1-yl]ethanamine (IC50: 0.008 mM) [Trypanosoma brucei]; 0.008 mM for 1-(5-phenoxypentyl)-3-(2-piperidin-1-ylethyl)-1,3-dihydro-2H-benzimidazol-2-imine (IC50: 0.008 mM) [Trypanosoma brucei]; 0.009 mM for 1-[2-imino-3-(piperidin-1-ylethyl)-2,3-dihydro-1H-benzimidazol-1-yl]-3-(4-methylphenoxy)propan-2-ol (IC50: 0.009 mM) [Trypanosoma brucei]; 0.009 mM for 1-(3,4-dichlorophenyl)-2-[3-[2-(diethylamino)ethyl]-2-imino-2,3-dihydro-1H-benzimidazol-1-yl]ethanol (IC50: 0.009 mM) [Trypanosoma brucei]; 0.01 mM for 1-(3,4-dichlorophenyl)-2-[3-[2-(diethylamino)ethyl]-2-imino-2,3-dihydro-1H-benzimidazol-1-yl]ethanone (IC50: 0.01 mM) [Trypanosoma brucei]; 0.01 mM for 1-(3,4-dichlorophenyl)-2-[3-[2-(dimethylamino)ethyl]-2-imino-2,3-dihydro-1H-benzimidazol-1-yl]ethanol (IC50: 0.01 mM, 92% inhibition at 0.025 mM) [Trypanosoma brucei]; 0.016 mM for 1-[2-imino-3-(2-piperidin-1-ylethyl)-2,3-dihydro-1H-benzimidazol-1-yl]-3-(4-methoxyphenoxy)propan-2-ol (IC50: 0.016 mM) [Trypanosoma brucei]; 0.019 mM for 2-[3-[2-(diethylamino)ethyl]-2-imino-2,3-dihydro-1H-benzimidazol-1-yl]-1-(4-methylphenyl)ethanol (IC50: 0.019 mM) [Trypanosoma brucei]; 0.024 mM for 2-[2-imino-3-(2-piperidin-1-ylethyl)-2,3-dihydro-1H-benzimidazol-1-yl]-1-(4-methoxyphenyl)ethanol (IC50: 0.024 mM, 85% inhibition at 0.025 mM) [Trypanosoma brucei]; 0.025 mM for 1-biphenyl-4-yl-2-[3-[2-(diethylamino)ethyl]-2-imino-2,3-dihydro-1H-benzimidazol-1-yl]ethanone (IC50: 0.025 mM) [Trypanosoma brucei]; 0.029 mM for 2-[3-[2-(dimethylamino)ethyl]-2-imino-2,3-dihydro-1H-benzimidazol-1-yl]-1-(4-methylphenyl)ethanol (IC50: 0.029 mM) [Trypanosoma brucei]; 0.035 mM for 2-[3-[2-(dimethylamino)propyl]-2-imino-2,3-dihydro-1H-benzimidazol-1-yl]-1-(4-methylphenyl)ethanol (IC50: 0.035 mM) [Trypanosoma brucei]; 0.059 mM for 2,2'-(2-imino-1H-benzimidazole-1,3(2H)-diyl)bis(N,N-diethylethanamine) (IC50: 0.059 mM) [Trypanosoma brucei]; 0.1 mM for 1-[2-imino-3-(2-morpholin-4-ylethyl)-2,3-dihydro-1H-benzimidazol-1-yl]-3-phenoxypropan-2-ol (IC50: 0.1 mM) [Trypanosoma brucei]; 0.1 mM for 1-[2-imino-3-(morpholin-4-ylethyl)-2,3-dihydro-1H-benzimidazol-1-yl]-3-(4-methylphenoxy)propan-2-ol (IC50: 0.1 mM) [Trypanosoma brucei]; 0.1 mM for 1,1'-[methanediylbis(oxyethane-2,1-diyl)]bis(3-methyl-1,3-dihydro-2H-benzimidazol-2-imine) (IC50: 0.1 mM) [Trypanosoma brucei]; 0.1 mM for N-(2-phenoxyethyl)-N'-(2-piperidin-1-ylethyl)benzene-1,2-diamine (IC50: 0.1 mM) [Trypanosoma brucei]; 0.1 mM for N-[(2E)-1-(2-phenoxyethyl)-3-(2-piperidin-1-ylethyl)-1,3-dihydro-2H-benzimidazol-2-ylidene]acetamide (IC50: 0.1 mM) [Trypanosoma brucei]
IC50: 0.1 mM for 1-(1-methylpiperidin-3-yl)-3-(2-phenoxyethyl)-1,3-dihydro-2H-benzimidazol-2-imine (IC50: 0.1 mM) [Trypanosoma brucei]; 0.1 mM for N,N-diethyl-2-(2-imino-3-prop-2-en-1-yl-2,3-dihydro-1H-benzimidazol-1-yl)ethanamine (IC50: 0.1 mM, 31% inhibition at 0.025 mM) [Trypanosoma brucei]; 0.1 mM for 2-(3-benzyl-2-imino-2,3-dihydro-1H-benzimidazol-1-yl)-1-(4-chlorophenyl)ethanol (IC50: 0.1 mM, 32% inhibition at 0.025 mM) [Trypanosoma brucei]; 0.1 mM for 1-(4-bromophenyl)-2-(3-butyl-2-imino-2,3-dihydro-1H-benzimidazol-1-yl)ethanol (IC50: 0.1 mM, 42% inhibition at 0.025 mM) [Trypanosoma brucei]; 0.1 mM for 1-(4-ethoxyphenyl)-2-(2-imino-3-prop-2-en-1-yl-2,3-dihydro-1H-benzimidazol-1-yl)ethanol (IC50: 0.1 mM, 6% inhibition at 0.025 mM) [Trypanosoma brucei]; 0.1 mM for 1-[2-imino-3-(2-piperidin-1-ylethyl)-2,3-dihydro-1H-benzimidazol-1-yl]-3,3-dimethylbutan-2-ol (IC50: 0.1 mM, 66% inhibition at 0.025 mM) [Trypanosoma brucei]
Application: pharmacology (trypanothione reductase plays a central role in the trypanosomatid parasites defense against oxidative stress, trypanothione reductase is a promising target for antitrypanosomal drugs, 2-iminobenzimidazole class are potent trypanothione reductase inhibitors against Trypanosoma brucei rhodesiense and low cytotoxicity against human cells) [Trypanosoma brucei rhodesiense]
Names used: TR [Trypanosoma brucei]; trypanothione reductase [Trypanosoma brucei]; trypanothione reductase (TR) [Trypanosoma brucei rhodesiense]; trypanothione-disulfide reductase [Trypanosoma brucei rhodesiense]

Romao, P.R.; Tovar, J.; Fonseca, S.G.; Moraes, R.H.; Cruz, A.K.; Hothersall, J.S.; Noronha-Dutra, A.A.; Ferreira, S.H.; Cunha, F.Q. Glutathione and the redox control system trypanothione/trypanothione reductase are involved in the protection of Leishmania spp. against nitrosothiol-induced cytotoxicity (2006), Braz. J. Med. Biol. Res., 39, 355-363.
Organisms: Leishmania amazonensis, Leishmania amazonensis MPRO/BR/72/M1841-LV-79, Leishmania braziliensis, Leishmania braziliensis MHOM/BR/75/M2904, Leishmania donovani, Leishmania donovani MHOM/ET/67/HU3, Leishmania major, Leishmania major LV-39
Protein: clone LV9-3 [Leishmania donovani, Leishmania donovani MHOM/ET/67/HU3]; clone 5-Rho-SU/59/P [Leishmania major, Leishmania major LV-39]
Substrates and products: trypanothione disulfide + NADPH -> trypanothione + NADP+ [Leishmania donovani, Leishmania amazonensis, Leishmania major, Leishmania braziliensis, Leishmania major LV-39, Leishmania braziliensis MHOM/BR/75/M2904, Leishmania donovani MHOM/ET/67/HU3, Leishmania amazonensis MPRO/BR/72/M1841-LV-79]
Names used: trypanothione reductase [Leishmania donovani, Leishmania amazonensis, Leishmania major, Leishmania braziliensis]; TryR [Leishmania donovani, Leishmania amazonensis, Leishmania major, Leishmania braziliensis]

Ondarza, R.N.; Hurtado, G.; Tamayo, E.; Iturbe, A.; Hernandez, E. Naegleria fowleri: a free-living highly pathogenic amoeba contains trypanothione/trypanothione reductase and glutathione/glutathione reductase systems (2006), Exp. Parasitol., 114, 141-146.
Organisms: Naegleria fowleri
Substrates and products: trypanothione disulfide + NADPH -> trypanothione + NADP+
Cofactors: NADPH
Specific activity: 1.286 µmol/min/mg (from the partially purified extract, in 50 mM potassium phosphate containing 1 mM EDTA, 1 mM trypanothione disulfide and 0.1 mM NADPH at pH 7.5 and 25°C)
Names used: TR; trypanothione reductase

Ondarza, R.N.; Iturbe, A.; Hernandez, E. The effects by neuroleptics, antimycotics and antibiotics on disulfide reducing enzymes from the human pathogens Acanthamoeba polyphaga and Naegleria fowleri (2007), Exp. Parasitol., 115, 41-47.
Organisms: Naegleria fowleri
Substrates and products: trypanothione disulfide + NADPH -> trypanothione + NADP+
Cofactors: NADPH
Activators (+): ketoconazole (18% enhancement of activity); metronidazole (68% enhancement of activity); Pentamidine (40% enhancement of activity); rifampicin (55% enhancement of activity)
Inhibitors (-): Amphotericin B (0.0346 mM, 100% inhibition); chlorpromazine (0.0896 mM, 80% inhibition); Mepacrine (0.0672 mM, 70% inhibition); miconazole (0.064 mM, 100% inhibition); Trifluoperazine (0.0655 mM, 92% inhibition)
Names used: TR; trypanothione reductase

Meiering, S.; Inhoff, O.; Mies, J.; Vincek, A.; Garcia, G.; Kramer, B.; Dormeyer, M.; Krauth-Siegel, R.L. Inhibitors of Trypanosoma cruzi trypanothione reductase revealed by virtual screening and parallel synthesis (2005), J. Med. Chem., 48, 4793-4802.
Organisms: Trypanosoma cruzi
Substrates and products: trypanothione disulfide + NADPH -> trypanothione + NADP+
Cofactors: NADPH
Inhibitors (-): 1,1'-hexamethylenebis[5-(4-chlorophenyl)biguanide] (more than 90% inhibition at 0.1 mM); 1-(1H-indol-5-yl)-N-[(4-methylpiperazin-1-yl)methyl]methanediamine (0.1 mM, 31% or 39% inhibition in the presence of 0.11 mM or 0.04 mM trypanothione disulfide, respectively); 1-(3-bromothiophen-2-yl)-N-(pyridin-3-ylmethyl)methanediamine (0.1 mM, 15% or 14% inhibition in the presence of 0.11 mM or 0.04 mM trypanothione disulfide, respectively); N-(pyridin-3-ylmethyl)-1-thiophen-2-ylmethanediamine (0.1 mM, 10% inhibition in the presence of 0.11 mM or 0.04 mM trypanothione disulfide); N-[(4-methylpiperazin-1-yl)methyl]-1-thiophen-2-ylmethanediamine (0.1 mM, 10% inhibition in the presence of 0.11 mM or 0.04 mM trypanothione disulfide); N-[2-[(naphthalen-1-ylacetyl)amino]ethyl]-4-[[(3-nitrophenyl)(oxo)acetyl]amino]piperidine-4-carboxamide (0.1 mM)
Ki: 0.002 mM for 1,1'-hexamethylenebis[5-(4-chlorophenyl)biguanide]; 0.009 mM for N-[2-[(naphthalen-1-ylacetyl)amino]ethyl]-4-[[(3-nitrophenyl)(oxo)acetyl]amino]piperidine-4-carboxamide (mixed type inhibitor, 0.1 mM)
Names used: TR; trypanothione reductase

Lee, B.; Bauer, H.; Melchers, J.; Ruppert, T.; Rattray, L.; Yardley, V.; Davioud-Charvet, E.; Krauth-Siegel, R.L. Irreversible inactivation of trypanothione reductase by unsaturated Mannich bases: a divinyl ketone as key intermediate (2005), J. Med. Chem., 48, 7400-7410.
Organisms: Trypanosoma cruzi
Substrates and products: trypanothione disulfide + NADPH -> trypanothione + NADP+
Cofactors: NADPH
Inhibitors (-): (1E)-1-(2-chlorophenyl)penta-1,4-dien-3-one (0.1 mM, irreversible inhibition); (4E)-5-(2-chlorophenyl)-N,N,2,2-tetramethyl-3-oxopent-4-en-1-aminium chloride (0.1 mM, reversible inhibition); (4E)-5-(2-chlorophenyl)-N,N-dimethyl-3-oxopent-4-en-1-aminium chloride (0.1 mM, irreversible inhibition); 1-[(4E)-5-(2-chlorophenyl)-3-oxopent-4-en-1-yl]piperidinium chloride (0.1 mM, irreversible inhibition); 4-(2-chlorobenzyl)cyclopent-2-en-1-one (0.1 mM, reversible inhibition); 4-[(4E)-5-(2-chlorophenyl)-3-oxopent-4-en-1-yl]morpholin-4-ium chloride (0.1 mM, irreversible inhibition)
Names used: TR; trypanothione reductase

Parveen, S.; Khan, M.O.; Austin, S.E.; Croft, S.L.; Yardley, V.; Rock, P.; Douglas, K.T. Antitrypanosomal, antileishmanial, and antimalarial activities of quaternary arylalkylammonium 2-amino-4-chlorophenyl phenyl sulfides, a new class of trypanothione reductase inhibitor, and of N-acyl derivatives of 2-amino-4-chlorophenyl phenyl sulfide (2005), J. Med. Chem., 48, 8087-8097.
Organisms: Trypanosoma cruzi
Substrates and products: trypanothione disulfide + NADPH -> trypanothione + NADP+
Cofactors: NADPH
Inhibitors (-): 2-amino-4-chlorophenyl phenyl sulfide (weak inhibitor); 3',4'-dichlorobenzyl-[5-chloro-2-(phenylsulfanylphenylamino)-propyl]-dimethylammonium chloride; 3,3'-[butane-1,4-diylbis[(3-aminopropyl)imino]]bis(N-[5-chloro-2-[(4-methoxyphenyl)sulfanyl]phenyl]propanamide) (IC50: 0.0003 mM); 3,4-dichloro-N-[3-(2-chloro-10H-phenothiazin-10-yl)propyl]-N,N-dimethylanilinium; 3,4-dichloro-N-[3-([2-[(4-chlorophenyl)sulfanyl]phenyl]amino)propyl]-N,N-dimethylanilinium; 3-Chloro-5-(3-(dimethylamino)propyl)-10,11-dihydro-5H-dibenz(b,f)azepine; 4-(benzyloxy)-N-[3-([2-[(4-chlorophenyl)sulfanyl]phenyl]amino)propyl]-N,N-dimethylanilinium; 5-chloro-N-[3-(4-methylpiperazin-1-yl)propyl]-2-(phenylsulfanyl)aniline; amitryptyline; chlorpromazine; N'-[5-chloro-2-(phenylsulfanyl)phenyl]-N,N-dimethylpropane-1,3-diamine; N-(3-chlorophenyl)-N',N'-dimethyl-N-phenylpropane-1,3-diamine; N-[2-[(4-chlorophenyl)sulfanyl]phenyl]-2-phenylacetamide (IC50: 0.0368 mM); N-[2-[(4-chlorophenyl)sulfanyl]phenyl]-4-nitrobenzamide (IC50: 0.0445 mM); N-[2-[(4-chlorophenyl)sulfanyl]phenyl]benzamide (IC50: 0.0496 mM); N-[2-[(4-chlorophenyl)sulfanyl]phenyl]butanamide (IC50: 0.0305 mM); N-[2-[(4-chlorophenyl)sulfanyl]phenyl]propanamide (IC50: 0.0316 mM); N-[3-([2-[(4-chlorophenyl)sulfanyl]phenyl]amino)propyl]-4-(diphenylmethoxy)-N,N-dimethylanilinium; N-[3-([2-[(4-chlorophenyl)sulfanyl]phenyl]amino)propyl]-N,N-dimethylanilinium; promazine; Trifluperazine
Ki: 0.00044 mM for 3,4-dichloro-N-[3-(2-chloro-10H-phenothiazin-10-yl)propyl]-N,N-dimethylanilinium (0.0008 mM, at pH 7.25, 25°C in 0.02 M HEPES buffer containing 0.15 M KCl, 1 mM EDTA, 0.1 mM NADPH); 0.00169 mM for 3,4-dichloro-N-[3-([2-[(4-chlorophenyl)sulfanyl]phenyl]amino)propyl]-N,N-dimethylanilinium (at pH 7.25, 25°C in 0.02 M HEPES buffer containing 0.15 M KCl, 1 mM EDTA, 0.1 mM NADPH); 0.0017 mM for 3',4'-dichlorobenzyl-[5-chloro-2-(phenylsulfanylphenylamino)-propyl]-dimethylammonium chloride (at pH 7.25, 25°C in 0.02 M HEPES buffer containing 0.15 M KCl, 1 mM EDTA, 0.1 mM NADPH); 0.0053 mM for N-[3-([2-[(4-chlorophenyl)sulfanyl]phenyl]amino)propyl]-4-(diphenylmethoxy)-N,N-dimethylanilinium (at pH 7.25, 25°C in 0.02 M HEPES buffer containing 0.15 M KCl, 1 mM EDTA, 0.1 mM NADPH); 0.0065 mM for 3-Chloro-5-(3-(dimethylamino)propyl)-10,11-dihydro-5H-dibenz(b,f)azepine (at pH 7.25, 25°C in 0.02 M HEPES buffer containing 0.15 M KCl, 1 mM EDTA, 0.1 mM NADPH); 0.0066 mM for 4-(benzyloxy)-N-[3-([2-[(4-chlorophenyl)sulfanyl]phenyl]amino)propyl]-N,N-dimethylanilinium (at pH 7.25, 25°C in 0.02 M HEPES buffer containing 0.15 M KCl, 1 mM EDTA, 0.1 mM NADPH); 0.0108 mM for chlorpromazine (at pH 7.25, 25°C in 0.02 M HEPES buffer containing 0.15 M KCl, 1 mM EDTA, 0.1 mM NADPH); 0.0113 mM for N-[2-[(4-chlorophenyl)sulfanyl]phenyl]butanamide (at pH 7.25, 25°C in 0.02 M HEPES buffer containing 0.15 M KCl, 1 mM EDTA, 0.1 mM NADPH); 0.0142 mM for N-[3-([2-[(4-chlorophenyl)sulfanyl]phenyl]amino)propyl]-N,N-dimethylanilinium (at pH 7.25, 25°C in 0.02 M HEPES buffer containing 0.15 M KCl, 1 mM EDTA, 0.1 mM NADPH); 0.02 mM for N-[2-[(4-chlorophenyl)sulfanyl]phenyl]propanamide (at pH 7.25, 25°C in 0.02 M HEPES buffer containing 0.15 M KCl, 1 mM EDTA, 0.1 mM NADPH); 0.023 mM for Trifluperazine (at pH 7.25, 25°C in 0.02 M HEPES buffer containing 0.15 M KCl, 1 mM EDTA, 0.1 mM NADPH); 0.0245 mM for N-[2-[(4-chlorophenyl)sulfanyl]phenyl]benzamide (at pH 7.25, 25°C in 0.02 M HEPES buffer containing 0.15 M KCl, 1 mM EDTA, 0.1 mM NADPH); 0.0246 mM for N-[2-[(4-chlorophenyl)sulfanyl]phenyl]-2-phenylacetamide (at pH 7.25, 25°C in 0.02 M HEPES buffer containing 0.15 M KCl, 1 mM EDTA, 0.1 mM NADPH); 0.027 mM for 5-chloro-N-[3-(4-methylpiperazin-1-yl)propyl]-2-(phenylsulfanyl)aniline (at pH 7.25, 25°C in 0.02 M HEPES buffer containing 0.15 M KCl, 1 mM EDTA, 0.1 mM NADPH); 0.0428 mM for N-[2-[(4-chlorophenyl)sulfanyl]phenyl]-4-nitrobenzamide (at pH 7.25, 25°C in 0.02 M HEPES buffer containing 0.15 M KCl, 1 mM EDTA, 0.1 mM NADPH); 0.066 mM for N'-[5-chloro-2-(phenylsulfanyl)phenyl]-N,N-dimethylpropane-1,3-diamine (at pH 7.25, 25°C in 0.02 M HEPES buffer containing 0.15 M KCl, 1 mM EDTA, 0.1 mM NADPH); 0.0936 mM for amitryptyline (at pH 7.25, 25°C in 0.02 M HEPES buffer containing 0.15 M KCl, 1 mM EDTA, 0.1 mM NADPH); 0.15 mM for 2-amino-4-chlorophenyl phenyl sulfide (at pH 7.25, 25°C in 0.02 M HEPES buffer containing 0.15 M KCl, 1 mM EDTA, 0.1 mM NADPH)
IC50: 0.0003 mM for 3,3'-[butane-1,4-diylbis[(3-aminopropyl)imino]]bis(N-[5-chloro-2-[(4-methoxyphenyl)sulfanyl]phenyl]propanamide) (IC50: 0.0003 mM); 0.0305 mM for N-[2-[(4-chlorophenyl)sulfanyl]phenyl]butanamide (IC50: 0.0305 mM); 0.0316 mM for N-[2-[(4-chlorophenyl)sulfanyl]phenyl]propanamide (IC50: 0.0316 mM); 0.0368 mM for N-[2-[(4-chlorophenyl)sulfanyl]phenyl]-2-phenylacetamide (IC50: 0.0368 mM); 0.0445 mM for N-[2-[(4-chlorophenyl)sulfanyl]phenyl]-4-nitrobenzamide (IC50: 0.0445 mM); 0.0496 mM for N-[2-[(4-chlorophenyl)sulfanyl]phenyl]benzamide (IC50: 0.0496 mM)
Names used: TR; trypanothione reductase

de Oliveira, R.B.; Vaz, A.B.; Alves, R.O.; Liarte, D.B.; Donnici, C.L.; Romanha, A.J.; Zani, C.L. Arylfurans as potential Trypanosoma cruzi trypanothione reductase inhibitors (2006), Mem. Inst. Oswaldo Cruz, 101, 169-173.
Organisms: Trypanosoma cruzi
Substrates and products: trypanothione disulfide + NADPH -> trypanothione + NADP+
Cofactors: NADPH
Inhibitors (-): 2,5-bis(3,4,5-trimethoxyphenyl)furan (3% inhibition at 0.02 mg/ml); 2,5-bis(3,4-dimethoxyphenyl)furan (7% inhibition at 0.02 mg/ml); 2,5-bis(4-methoxyphenyl)furan (15% inhibition at 0.02 mg/ml); 2,5-bis(4-nitrophenyl)furan (9% inhibition at 0.02 mg/ml); 2,5-bis[4-(trifluoromethyl)phenyl]furan (10% inhibition at 0.02 mg/ml); 2,5-diphenylfuran (4% inhibition at 0.02 mg/ml); 2-(4-nitrophenyl)furan (34% inhibition at 0.02 mg/ml); 3-Chloro-5-(3-(dimethylamino)propyl)-10,11-dihydro-5H-dibenz(b,f)azepine (IC50: 0.0065 mM); 4,4'-furan-2,5-diyldibenzonitrile (11% inhibition at 0.02 mg/ml); 4-furan-2-ylbenzenesulfonamide (8% inhibition at 0.02 mg/ml); 4-furan-2-ylbenzonitrile (5% inhibition at 0.02 mg/ml); N,N'-(furan-2,5-diyldibenzene-4,1-diyl)diacetamide (IC50: 0.0485 mM, 54% inhibition at 0.02 mg/ml)
IC50: 0.0065 mM for 3-Chloro-5-(3-(dimethylamino)propyl)-10,11-dihydro-5H-dibenz(b,f)azepine (IC50: 0.0065 mM); 0.0485 mM for N,N'-(furan-2,5-diyldibenzene-4,1-diyl)diacetamide (IC50: 0.0485 mM, 54% inhibition at 0.02 mg/ml)
Names used: TR; trypanothione reductase

Castro-Pinto, D.B.; Genestra, M.; Menezes, G.B.; Waghabi, M.; Goncalves, A.; De Nigris Del Cistia, C.; SantAnna, C.M.; Leon, L.L.; Mendonca-Lima, L. Cloning and expression of trypanothione reductase from a New World Leishmania species (2008), Arch. Microbiol., 189, 375-384.
Organisms: Leishmania amazonensis
Protein: tr (Q0GU43)
Substrates and products: trypanothione + 5,5'-dithiobis-(2-nitrobenzoic acid) -> trypanothione disulfide + thionitrobenzoate (inhibitors are tested using the recombinant enzyme); trypanothione + NADP+ -> trypanothione disulfide + NADPH + H+ (parasite soluble fraction)
Molecular weight: 53000 Da (native enzyme in promastigotes, SDS-PAGE, Western Blot); 69200 Da (recombinant fusion protein, SDS-PAGE)
pH optimum: 7.5 (5,5-dithiobis-(2-nitrobenzoic acid) as substrate)
Cloning: expression in Escherichia coli
Purification: recombinant protein by Ni2+-charged chelating sepharose fast flow
Names used: trypanothione reductase (TR)

Blackie, M.A.; Saravanamuthu, A.; Fairlamb, A.H.; Chibale, K. Inhibition of trypanothione reductase and glutathione reductase by ferrocenic 4-aminoquinoline ureas (2008), ARKIVOC, 2008, 52-60.
Organisms: Leishmania donovani, Trypanosoma brucei rhodesiense, Trypanosoma cruzi
Substrates and products: trypanothione + NADP+ -> trypanothione disulfide + NADPH + H+ (using the recombinant enzyme) [Leishmania donovani, Trypanosoma cruzi, Trypanosoma brucei rhodesiense]
Inhibitors (-): 1-[2-(7-chloro-quinolin-4-ylamino)-ethyl]-1-[2-(N'',N''-dimethyl-aminomethyl)-ferrocenylmethyl]-3-p-chloro-phenyl-urea (ferrocenic 4-aminoquinoline urea compound 9, growth inhibition) [Leishmania donovani, Trypanosoma brucei rhodesiense]; 1-[2-(7-chloro-quinolin-4-ylamino)-ethyl]-1-[2-(N'',N''-dimethyl-aminomethyl)-ferrocenylmethyl]-3-p-chloro-phenyl-urea (ferrocenic 4-aminoquinoline urea compound 9, enzyme and growth inhibition) [Trypanosoma cruzi]; 1-[2-(7-chloro-quinolin-4-ylamino)-ethyl]-1-[2-(N'',N''-dimethyl-aminomethyl)ferrocenylmethyl]-3-[2,6-bis-(trifluoromethyl)-phenyl]-urea (ferrocenic 4-aminoquinoline urea compound 8) [Trypanosoma cruzi]; 1-[2-(7-chloro-quinolin-4-ylamino)-ethyl]-1-[2-(N'',N''-dimethylaminomethyl)-ferrocenylmethyl]-3-p-methoxyphenyl-urea (ferrocenic 4-aminoquinoline urea compound 6, growth inhibition) [Leishmania donovani, Trypanosoma brucei rhodesiense]; 1-[2-(7-chloro-quinolin-4-ylamino)-ethyl]-1-[2-(N'',N''-dimethylaminomethyl)-ferrocenylmethyl]-3-p-methoxyphenyl-urea (ferrocenic 4-aminoquinoline urea compound 6, enzyme and growth inhibition) [Trypanosoma cruzi]; 1-[2-(7-chloro-quinolin-4-ylamino)-ethyl]-1-[2-(N'',N''-dimethylaminomethyl)-ferrocenylmethyl]-3-p-tolyl-urea (ferrocenic 4-aminoquinoline urea compound 5) [Trypanosoma cruzi]; 1-[2-(7-chloro-quinolin-4-ylamino)-ethyl]-1-[2-(N'',N''-dimethylaminomethyl)-ferrocenylmethyl]-3-[2,4-bis-(trifluoromethyl)-phenyl]-urea (ferrocenic 4-aminoquinoline urea compound 7) [Trypanosoma cruzi]; 3-benzyl-1-[2-(7-chloro-quinolin-4-ylamino)-ethyl]-1-[2-(N'',N''-dimethylaminomethyl)-ferrocenylmethyl]urea (growth inhibition) [Leishmania donovani, Trypanosoma brucei rhodesiense]; 3-benzyl-1-[2-(7-chloro-quinolin-4-ylamino)-ethyl]-1-[2-(N'',N''-dimethylaminomethyl)-ferrocenylmethyl]urea (enzyme and growth inhibition) [Trypanosoma cruzi]; 3-Benzyl-1-[3-(7-chloro-quinolin-4-ylamino)-propyl]-1-[2-(N'',N''-dimethylaminomethyl)-ferrocenylmethyl]urea [Trypanosoma cruzi]; 3-Benzyl-1-[4-(7-chloro-quinolin-4-ylamino)-butyl]-1-[2-(N'',N''-dimethylaminomethyl)-ferrocenylmethyl]urea [Trypanosoma cruzi]; 3-Benzyl-1-[6-(7-chloro-quinolin-4-ylamino)-hexyl]-1-[2-(N'',N''-dimethylaminomethyl)-ferrocenylmethyl]urea [Trypanosoma cruzi]; benznidazole (growth inhibition) [Trypanosoma cruzi]; Chloroquine [Trypanosoma cruzi]; N-(7-Chloro-quinolin-4-yl)-N'-[2-(N'',N''-dimethyl-aminomethyl)ferrocenylmethyl]-butane-1,4-diamine [Trypanosoma cruzi]; N-(7-Chloro-quinolin-4-yl)-N'-[2-(N'',N''-dimethyl-aminomethyl)ferrocenylmethyl]-ethane-1,2-diamine (enzyme and growth inhibition) [Trypanosoma cruzi]; N-(7-Chloro-quinolin-4-yl)-N'-[2-(N'',N''-dimethyl-aminomethyl)ferrocenylmethyl]-hexane-1,6-diamine [Trypanosoma cruzi]; N-(7-Chloro-quinolin-4-yl)-N'-[2-(N'',N''-dimethyl-aminomethyl)ferrocenylmethyl]-propane-1,3-diamine [Trypanosoma cruzi]; N-(7-Chloro-quinolin-4-yl)-N'-[2-(N'',N''-dimethylaminomethyl)ferrocenylmethyl]-ethane-1,2-diamine (growth inhibition) [Leishmania donovani, Trypanosoma brucei rhodesiense]; Pentamidine (growth inhibition) [Trypanosoma brucei rhodesiense]; pentostam (growth inhibition) [Leishmania donovani]
IC50: 0.002 mM for 1-[2-(7-chloro-quinolin-4-ylamino)-ethyl]-1-[2-(N'',N''-dimethyl-aminomethyl)ferrocenylmethyl]-3-[2,6-bis-(trifluoromethyl)-phenyl]-urea [Trypanosoma cruzi]; 0.0021 mM for N-(7-Chloro-quinolin-4-yl)-N'-[2-(N'',N''-dimethyl-aminomethyl)ferrocenylmethyl]-hexane-1,6-diamine [Trypanosoma cruzi]; 0.0023 mM for 1-[2-(7-chloro-quinolin-4-ylamino)-ethyl]-1-[2-(N'',N''-dimethylaminomethyl)-ferrocenylmethyl]-3-p-methoxyphenyl-urea [Trypanosoma cruzi]; 0.0024 mM for 3-Benzyl-1-[6-(7-chloro-quinolin-4-ylamino)-hexyl]-1-[2-(N'',N''-dimethylaminomethyl)-ferrocenylmethyl]urea [Trypanosoma cruzi]; 0.0025 mM for 1-[2-(7-chloro-quinolin-4-ylamino)-ethyl]-1-[2-(N'',N''-dimethyl-aminomethyl)-ferrocenylmethyl]-3-p-chloro-phenyl-urea [Trypanosoma cruzi]; 0.0027 mM for N-(7-Chloro-quinolin-4-yl)-N'-[2-(N'',N''-dimethyl-aminomethyl)ferrocenylmethyl]-butane-1,4-diamine [Trypanosoma cruzi]; 0.0032 mM for 3-Benzyl-1-[3-(7-chloro-quinolin-4-ylamino)-propyl]-1-[2-(N'',N''-dimethylaminomethyl)-ferrocenylmethyl]urea [Trypanosoma cruzi]; 0.0033 mM for 3-Benzyl-1-[4-(7-chloro-quinolin-4-ylamino)-butyl]-1-[2-(N'',N''-dimethylaminomethyl)-ferrocenylmethyl]urea [Trypanosoma cruzi]; 0.0068 mM for N-(7-Chloro-quinolin-4-yl)-N'-[2-(N'',N''-dimethyl-aminomethyl)ferrocenylmethyl]-propane-1,3-diamine [Trypanosoma cruzi]; 0.0105 mM for 1-[2-(7-chloro-quinolin-4-ylamino)-ethyl]-1-[2-(N'',N''-dimethylaminomethyl)-ferrocenylmethyl]-3-[2,4-bis-(trifluoromethyl)-phenyl]-urea [Trypanosoma cruzi]; 0.015 mM for 3-benzyl-1-[2-(7-chloro-quinolin-4-ylamino)-ethyl]-1-[2-(N'',N''-dimethylaminomethyl)-ferrocenylmethyl]urea [Trypanosoma cruzi]; 0.0476 mM for N-(7-Chloro-quinolin-4-yl)-N'-[2-(N'',N''-dimethyl-aminomethyl)ferrocenylmethyl]-ethane-1,2-diamine [Trypanosoma cruzi]
Application: medicine (promising TryR inhibitors) [Leishmania donovani, Trypanosoma cruzi, Trypanosoma brucei rhodesiense]
Names used: trypanothione reductase [Trypanosoma cruzi, Trypanosoma brucei rhodesiense]; trypanothione reductase (TryR) [Leishmania donovani]; TryR [Trypanosoma cruzi, Trypanosoma brucei rhodesiense]

Galarreta, B.C.; Sifuentes, R.; Carrillo, A.K.; Sanchez, L.; Amado, M.d.e.l.R.; Maruenda, H. The use of natural product scaffolds as leads in the search for trypanothione reductase inhibitors (2008), Bioorg. Med. Chem., 16, 6689-6695.
Organisms: Leishmania amazonensis, Trypanosoma cruzi
Substrates and products: trypanothione + 5,5'-dithiobis-(2-nitrobenzoic acid) -> trypanothione disulfide + thionitrobenzoate (inhibitors are tested using the recombinant enzyme) [Trypanosoma cruzi, Leishmania amazonensis]; trypanothione + NADP+ -> trypanothione disulfide + NADPH + H+ [Trypanosoma cruzi, Leishmania amazonensis]
Inhibitors (-): 1,3-bis[3-(dimethylamino)propyl]-1,5-dihydro-2H-pyrimido[4,5-beta][1,4]benzothiazine-2,4(3H)-dione (11% growth inhibition, no inhibition of glutathione reductase) [Leishmania amazonensis]; 1,3-bis[3-(dimethylamino)propyl]-1,5-dihydro-2H-pyrimido[4,5-beta][1,4]benzothiazine-2,4(3H)-dione (no inhibition of glutathione reductase) [Trypanosoma cruzi]; aspidospermine (11% growth inhibition, no inhibition of glutathione reductase) [Leishmania amazonensis]; aspidospermine (no inhibition of glutathione reductase) [Trypanosoma cruzi]; connesine (97% growth inhibition) [Leishmania amazonensis]; N,N-dimethyl-N-[3-(7-methoxy-1-methyl-3,4-dihydro-9H-beta-carbolin-9-yl)propyl]amine (57% growth inhibition, no inhibition of glutathione reductase, twenty-three heterocyclic compounds are evaluated for their potential as trypanothione reductase inhibitors) [Leishmania amazonensis]; N,N-dimethyl-N-[3-(7-methoxy-1-methyl-3,4-dihydro-9H-beta-carbolin-9-yl)propyl]amine (no inhibition of glutathione reductase, twenty-three heterocyclic compounds are evaluated for their potential as trypanothione reductase inhibitors) [Trypanosoma cruzi]
Ki: 0.0269 mM for 1,3-bis[3-(dimethylamino)propyl]-1,5-dihydro-2H-pyrimido[4,5-beta][1,4]benzothiazine-2,4(3H)-dione [Trypanosoma cruzi]; 0.035 mM for N,N-dimethyl-N-[3-(7-methoxy-1-methyl-3,4-dihydro-9H-beta-carbolin-9-yl)propyl]amine [Trypanosoma cruzi]; 0.0646 mM for aspidospermine [Trypanosoma cruzi]
IC50: 0.0904 mM for aspidospermine [Leishmania amazonensis]
Names used: trypanothione reductase (TR) [Trypanosoma cruzi, Leishmania amazonensis]

Martyn, D.C.; Jones, D.C.; Fairlamb, A.H.; Clardy, J. High-throughput screening affords novel and selective trypanothione reductase inhibitors with anti-trypanosomal activity (2007), Bioorg. Med. Chem. Lett., 17, 1280-1283.
Organisms: Trypanosoma brucei
Substrates and products: trypanothione + 5,5'-dithiobis-(2-nitrobenzoic acid) -> trypanothione disulfide + thionitrobenzoate (novel inhibitors are identified)
Inhibitors (-): 1-(3,4-dichlorophenyl)-3-[(4-ethylphenyl)amino]propan-1-one (containing two Cl groups and one NH-4-EtPh group); 1-(3-nitrophenyl)-3-(phenylamino)propan-1-one (containing one NHPh group); 1-(4-chlorophenyl)-3-morpholin-4-ylpropan-1-one (containing one Cl group and one N-morpholinyl group); 1-[4-(methylsulfonyl)phenyl]-3-piperidin-1-ylpropan-1-one (containing one N-piperidyl group); 3-(3,4-dichlorophenyl)-N,N-dimethyl-3-oxopropan-1-aminium chloride (containing two Cl groups and one NMe2 HCl group); 3-[(2,3-dimethylphenyl)amino]-1-(3-nitrophenyl)propan-1-one (containing one NH-2,3-diMePh group); 3-[(3-fluorophenyl)amino]-1-(3-nitrophenyl)propan-1-one (containing one NH-3-FPh group); 4-(azepan-1-ylmethyl)-2,6-di-tert-butylphenol (containing one Bu group and one N-homopiperidylde group); 4-[(dimethylamino)methyl]-2,6-bis(1-methylethyl)phenol (containing one Pr group and one NMe2 group); butyl 4-[[3-(3-nitrophenyl)-3-oxopropyl]amino]benzoate (containing one NH-4-(CO2-nBu)Ph group); N,N-dimethyl-3-(3-nitrophenyl)-3-oxopropan-1-aminium chloride (containing one NMe2 HCl group); N,N-dimethyl-3-[4-(methylsulfonyl)phenyl]-3-oxopropan-1-aminium chloride (containing one NMe2 HCl group); N-(3,5-di-tert-butyl-4-hydroxybenzyl)-2-hydroxyethanaminium chloride (containing one Bu group and one N((CH2)2OH) HCl group)
IC50: 0.00034 mM for N,N-dimethyl-3-(3-nitrophenyl)-3-oxopropan-1-aminium chloride; 0.0015 mM for 3-[(2,3-dimethylphenyl)amino]-1-(3-nitrophenyl)propan-1-one; 0.0017 mM for 1-(3-nitrophenyl)-3-(phenylamino)propan-1-one; 0.0024 mM for N-(3,5-di-tert-butyl-4-hydroxybenzyl)-2-hydroxyethanaminium chloride; 0.0024 mM for butyl 4-[[3-(3-nitrophenyl)-3-oxopropyl]amino]benzoate; 0.0029 mM for N,N-dimethyl-3-[4-(methylsulfonyl)phenyl]-3-oxopropan-1-aminium chloride; 0.0033 mM for 3-(3,4-dichlorophenyl)-N,N-dimethyl-3-oxopropan-1-aminium chloride; 0.0033 mM for 3-[(3-fluorophenyl)amino]-1-(3-nitrophenyl)propan-1-one; 0.0078 mM for 1-[4-(methylsulfonyl)phenyl]-3-piperidin-1-ylpropan-1-one; 0.0118 mM for 4-[(dimethylamino)methyl]-2,6-bis(1-methylethyl)phenol; 0.0388 mM for 4-(azepan-1-ylmethyl)-2,6-di-tert-butylphenol; 0.107 mM for 1-(3,4-dichlorophenyl)-3-[(4-ethylphenyl)amino]propan-1-one; 0.148 mM for 1-(4-chlorophenyl)-3-morpholin-4-ylpropan-1-one
Application: pharmacology (trypanothione reductase plays a central role in the trypanosomatid parasites defense against oxidative stress, trypanothione reductase is a promising target for antitrypanosomal drugs, novel inhibitors are identified)
Names used: trypanothione reductase (TR); trypanothione-disulfide reductase

Singh, B.K.; Sarkar, N.; Jagannadham, M.V.; Dubey, V.K. Modeled structure of trypanothione reductase of Leishmania infantum (2008), BMB Rep., 41, 444-447.
Organisms: Leishmania infantum
Application: modeled structure of trypanothione reductase shows different active site from glutathione reductase, a specific inhibitor against trypanothione reductase can be designed without interfering with host glutathione reductase activity
Names used: trypanothione reductase (TR)

Stump, B.; Kaiser, M.; Brun, R.; Krauth-Siegel, R.L.; Diederich, F. Betraying the parasites redox system: diaryl sulfide-based inhibitors of trypanothione reductase: subversive substrates and antitrypanosomal properties (2007), ChemMedChem, 2, 1708-1712.
Organisms: Trypanosoma brucei rhodesiense
Substrates and products: trypanothione + 5,5'-dithiobis-(2-nitrobenzoic acid) -> trypanothione disulfide + thionitrobenzoate; trypanothione + NADP+ -> trypanothione disulfide + NADPH + H+
Inhibitors (-): 3-([2-[(4-bromophenyl)sulfanyl]-5-chlorophenyl]amino)-N,N-dimethyl-N-[(5-nitrofuran-2-yl)methyl]propan-1-aminium bromide (cationic diaryl sulphide-based inhibitor, 99% growth inhibition); 3-([2-[(4-bromophenyl)sulfanyl]-5-chlorophenyl]amino)-N-(3,4-dichlorobenzyl)-N,N-dimethylpropan-1-aminium chloride (cationic diaryl sulphide-based inhibitor); 3-([5-chloro-2-[(4-chlorophenyl)sulfanyl]phenyl]amino)-N,N-dimethyl-N-[(5-nitrofuran-2-yl)methyl]propan-1-aminium bromide (cationic diaryl sulphide-based inhibitor, 99% growth inhibition); 3-([5-chloro-2-[(4-chlorophenyl)sulfanyl]phenyl]amino)-N-(3,4-dichlorobenzyl)-N,N-dimethylpropan-1-aminium chloride (cationic diaryl sulphide-based inhibitor); 3-[(5-chloro-2-[[4-(trifluoromethyl)phenyl]sulfanyl]phenyl)amino]-N,N-dimethyl-N-[(5-nitrofuran-2-yl)methyl]propan-1-aminium bromide (cationic diaryl sulphide-based inhibitor, 99% growth inhibition); 3-[(5-chloro-2-[[4-(trifluoromethyl)phenyl]sulfanyl]phenyl)amino]-N-(3,4-dichlorobenzyl)-N,N-dimethylpropan-1-aminium chloride (cationic diaryl sulphide-based inhibitor, 38% growth inhibition); 3-[[5-chloro-2-(phenylsulfanyl)phenyl]amino]-N,N-dimethyl-N-[(5-nitrofuran-2-yl)methyl]propan-1-aminium bromide (cationic diaryl sulphide-based inhibitor, 99% growth inhibition); 3-[[5-chloro-2-(phenylsulfanyl)phenyl]amino]-N-(3,4-dichlorobenzyl)-N,N-dimethylpropan-1-aminium chloride (cationic diaryl sulphide-based inhibitor, 0% growth inhibition); chinifur (inhibits trypanothione reductase and acts as subversive substrate); nifurtimox (weak inhibitor of trypanothione reductase)
Ki: 0.006 mM for 3-[(5-chloro-2-[[4-(trifluoromethyl)phenyl]sulfanyl]phenyl)amino]-N-(3,4-dichlorobenzyl)-N,N-dimethylpropan-1-aminium chloride; 0.007 mM for 3-([2-[(4-bromophenyl)sulfanyl]-5-chlorophenyl]amino)-N,N-dimethyl-N-[(5-nitrofuran-2-yl)methyl]propan-1-aminium bromide; 0.007 mM for 3-([5-chloro-2-[(4-chlorophenyl)sulfanyl]phenyl]amino)-N,N-dimethyl-N-[(5-nitrofuran-2-yl)methyl]propan-1-aminium bromide; 0.008 mM for 3-([2-[(4-bromophenyl)sulfanyl]-5-chlorophenyl]amino)-N-(3,4-dichlorobenzyl)-N,N-dimethylpropan-1-aminium chloride; 0.009 mM for 3-[[5-chloro-2-(phenylsulfanyl)phenyl]amino]-N,N-dimethyl-N-[(5-nitrofuran-2-yl)methyl]propan-1-aminium bromide; 0.009 mM for 3-[[5-chloro-2-(phenylsulfanyl)phenyl]amino]-N-(3,4-dichlorobenzyl)-N,N-dimethylpropan-1-aminium chloride; 0.01 mM for 3-([5-chloro-2-[(4-chlorophenyl)sulfanyl]phenyl]amino)-N-(3,4-dichlorobenzyl)-N,N-dimethylpropan-1-aminium chloride; 0.02 mM for 3-[(5-chloro-2-[[4-(trifluoromethyl)phenyl]sulfanyl]phenyl)amino]-N,N-dimethyl-N-[(5-nitrofuran-2-yl)methyl]propan-1-aminium bromide
IC50: 0.000059 mM for 3-[[5-chloro-2-(phenylsulfanyl)phenyl]amino]-N,N-dimethyl-N-[(5-nitrofuran-2-yl)methyl]propan-1-aminium bromide; 0.000068 mM for 3-([2-[(4-bromophenyl)sulfanyl]-5-chlorophenyl]amino)-N,N-dimethyl-N-[(5-nitrofuran-2-yl)methyl]propan-1-aminium bromide; 0.000077 mM for 3-([5-chloro-2-[(4-chlorophenyl)sulfanyl]phenyl]amino)-N,N-dimethyl-N-[(5-nitrofuran-2-yl)methyl]propan-1-aminium bromide; 0.000102 mM for 3-[(5-chloro-2-[[4-(trifluoromethyl)phenyl]sulfanyl]phenyl)amino]-N,N-dimethyl-N-[(5-nitrofuran-2-yl)methyl]propan-1-aminium bromide
Application: medicine (promising trypanothione reductase inhibitors)
Names used: trypanothione reductase (TR)